MNXR116610: reaction in the MetaNetX namespace

Reaction: 3 H(+) (MNXM1) + phosphatidylinositol 40:3(1-) (MNXM730327) + phosphate (MNXM9) = a 1-phosphatidyl-1D-myo-inositol 5-phosphate (MNXM726039) + H2O (WATER)
Mass and charge balanced.
Compounds:
- H(+) (MNXM1; mnx:PROTON), H, charge 1, SMILES [H+]
- phosphatidylinositol 40:3(1-) (MNXM730327; chebi:132692), C11H16O13P*2, charge -1, SMILES [*]C(=O)OC[C@H](COP(=O)([O-])O[C@@H]1[C@H](O)[C@H](O)[C@@H](O)[C@H](O)[C@H]1O)OC([*])=O
- phosphate (MNXM9; chebi:43474), HO4P, charge -2, SMILES [H]OP(=O)([O-])[O-]
- a 1-phosphatidyl-1D-myo-inositol 5-phosphate (MNXM726039; metacycM:1-PHOSPHATIDYL-1D-MYO-INOSITOL-5-PHOSPHA), C11H18O16P2*2, charge 0, SMILES [*]C(=O)OC[C@H](COP(=O)(O)O[C@H]1[C@H](O)[C@@H](OP(=O)(O)O)[C@H](O)[C@@H](O)[C@H]1O)OC([*])=O
- H2O (WATER; mnx:WATER), H2O, charge 0, SMILES [H]O[H]
EC numbers: 3.1.3

The same reaction in each source database:
- MetaCyc RXN-10962: a 1-phosphatidyl-1D-myo-inositol 5-phosphate + H2O => a 1-phosphatidyl-1D-myo-inositol + phosphate
